# Narcolepsy
Organism: Homo sapiens
Source: DisGeNet, disease

Members (16):
- CHKB, CPT1B, CTSH, HCRT, HCRTR2, HLA-DQB1, HLA-DRB1, MOG, P2RY11, PENK, SOCS2, TAC1, TNFSF4, TRA, TRH, ZNF365